Myod1 homodimer complex
Mus musculus, CORUM

Functions: positive regulation of transcription, DNA-templated; DNA binding
Purification: fluorescence polarization spectroscopy
Reference: PMID 9184158

Subunits (1):
- Myod1 (myogenic differentiation 1): Myoblast determination protein 1
